HTB1 (SGD:S000002632)
GO-CAM causal activity model. Organism: Saccharomyces cerevisiae S288C.

Annotated activities:
- HTB1 has DNA binding [PMID 8017102]
- HTB1 acts in chromatin organization [PMID 8017102]
- HTB1 acts in DNA damage tolerance [PMID 11973294]
- HTB1 acts in negative regulation of transcription by RNA polymerase II [PMID 17526727]
Other statements:
- HTB1 (part of nucleosome) [PMID 9256430]